PARP Enzyme Family and the Hallmarks of Cancer Part 2: Hallmarks Related to Cancer Host Interactions
The PARP Enzyme Family and the Hallmarks of Cancer Part 2: Hallmarks Related to Cancer Host Interactions. Máté A. Demény, et al. Cancers (Basel). 2021 May;13(9):2057. PMC8123211, F3

PARPs and metastasis. (A) In circulating disseminated tumor cells (DTCs), PARylation is involved in the downregulation of adhesion molecules (e.g., ICAM1, P-selectins), which establish contacts between tumor cells and platelets, offering protection from NK cells and granulocytes. PARP-1 is also instrumental in the expression of CCL2, a cytokine that educates granulocytes to not recognize DTCs. (B) DTCs lodged at metastatic sites must rely on cell death avoidance mechanisms to resist the hostile reactive stroma and attacks from innate immune cells (see also [] and ). DTCs have a predilection for environments rich in survival factors characteristic of the primary tumor site. PARP-1 can reinforce Src signaling in the metastases of primary breast tumors, in which the Src pathway has been activated by estrogen. PARP-1 shuts down the CXCL12 promoter, which negatively affects the metastatic potential of CXCL12-dependent breast tumors in bone marrow. The complex interactions between tumor cells and stromal cells at a metastatic site can profoundly affect the outcome of chemotherapy. This is the case in BRCA1/2-negative breast cancer with a bone marrow metastasis, where the inhibition of PARP-1 is therapeutically beneficial, but the simultaneous inhibition of PARP-2 regulates CCL3 in osteoclasts, leading to colonization of the bone marrow, with immune-suppressive T cells facilitating the survival of the tumor cells.

Automatic matches of the figure's words to Homo sapiens gene names (unchecked): PARP1, ICAM1, CCL2, PARP2, CCL3, SRC, CXCL12
Automatic matches of the figure's words to Mus musculus gene names (unchecked): Parp1, Ccl2, Parp2, Ccl3, Src, Cxcl12
